A lipid-related gene of Mus musculus (LIPID MAPS Proteome Database).

EC Number: 2.7.7.15
Catalytic Activity: CTP + phosphocholine = diphosphate + CDP- choline.
Enzyme Regulation: By phosphorylation. {ECO:0000250}.
Function: Controls phosphatidylcholine synthesis.
Pathway: Phospholipid metabolism; phosphatidylcholine biosynthesis; phosphatidylcholine from phosphocholine: step 1/2.
Ptm: Monoubiquitinated by the SCF(FBXL2) complex, leading to proteasomal degradation.
Ptm: The serine residues of the C-terminus are phosphorylated. The inactive soluble form is stabilized by phosphorylation, the active membrane bound form is promoted by anionic lipids or diacylglycerol, and is stabilized by dephosphorylation (By similarity). {ECO:0000250}.
Similarity: Belongs to the cytidylyltransferase family. {ECO:0000305}.
Subcellular Location: Cytoplasm, cytosol {ECO:0000250}. Membrane {ECO:0000250}; Peripheral membrane protein {ECO:0000250}. Note=It can interconvert between an inactive cytosolic form and an active membrane-bound form. {ECO:0000250}.
Subunit: Homodimer.
KEGG pathways: Glycerophospholipid metabolism
GO function: choline-phosphate cytidylyltransferase activity (ISS); lipid binding (IEA)
GO process: CDP-choline pathway (ISS); phosphatidylcholine biosynthetic process (IDA)
GO component: endoplasmic reticulum membrane (IDA); glycogen granule (IDA)
Domains: Cytidyltransferase-like domain; Rossmann-like alpha/beta/alpha sandwich fold

This is Pcyt1a, phosphate cytidylyltransferase 1, choline, alpha isoform (Mus musculus).